Under-glycosylation of ACE2by using chloroquine may prevent virus infection
COVID-19: Case fatality and ACE2 inhibitors treatment concerns in patients with comorbidities. Rokhsareh Aghili, et al. Med J Islam Repub Iran. 2020;34:147-147. PMC7787016, F1

Under-glycosylation of ACE2by using chloroquine may prevent virus infection. On the other hand, it may interfere with the normal function of ACE2 and lead to cardiovascular complications (, ). ACE2 dysfunction results in elevated concentration of Ang II, which increases oxidative stress and inflammation and could lead to development of metabolic syndrome, diabetes, and diabetes-related complications (). ACE2/Ang(–) pathway has the protective effect in patients with type 2 diabetes and can be a treatment strategy in Ang‐II‐mediated T2DM through modulating blood glucose by adjusting the levels of Ang II and/or Ang-(-) in pancreatic cells and regulating insulin secretion (-) ().

Automatic matches of the figure's words to Mus musculus gene names (unchecked): Ace2, Ace, Ang2, Ang5, Ang6, Ang3, Ang4
